Lipopolysaccharide Biosynthesis Recycling in Escherichia coli ATCC 8739
Subsystem of iEcolC_1368, a genome-scale metabolic model of Escherichia coli ATCC 8739. It holds 2 reactions and 6 genes.

reaction | equation | compartment | EC | gene rule | PMID
Phosphoethanolamine lipid IVa transport via vector periplasm to extracellular | Periplasmic lipid A binding protein + 1' Phosphoethanolamin lipidIVa => 1' Phosphoethanolamin lipidIVa | periplasm | - | (EcolC_0499 and EcolC_3751 and EcolC_3750) or (EcolC_0499 and EcolC_3751 and EcolC_3750 and EcolC_0501) | -
Phosphoethanolamine lipid IVa transport via vector periplasm to extracellular | 1' Phosphoethanolamin lipidIVa [periplasm] => Periplasmic lipid A binding protein [periplasm] + 1' Phosphoethanolamin lipidIVa [extracellular space] | several | - | EcolC_3601 and EcolC_3004 | -